Molecular stratification and precision medicine in systemic sclerosis from genomic and proteomic data
Molecular stratification and precision medicine in systemic sclerosis from genomic and proteomic data. Viktor Martyanov, et al. Curr Opin Rheumatol. ;28(1):83-88. PMC4722537, F1

Shown is a summary of core, conserved molecular processes in SSc skin. This includes an inflammatory subnetwork that contains both interferon and M2 macrophage modules that interact via Ras-Rac signaling. ECM module appears to represent a transition state between inflammatory and fibroproliferative subnetworks and is connected to M2 macrophages via chemokine signaling and to proliferation module via TGF-β signaling. The proliferation module is connected to the M2 macrophage module via fatty acid signaling and to the interferon module via negative regulation by ERK/MAPK pathway. Adapted with permission from Figure 7 in []. ERK – extracellular-signal-regulated kinases, MAPK – mitogen-activated protein kinases.
